GGA2: pathway-derived functional interactions
Reactome functional interaction network. Organism: Homo sapiens.

- GGA2 is functionally linked, without direction, to [same complex, shared input] BACE1, TBC1D3.
- GGA2 is functionally linked, without direction, to [same complex] RAB5A, RAB5B, RAB5C, RABEP1, RABGEF1.